Ortholog: RNA-binding protein 12
KEGG ortholog K24526
Symbol: RBM12

Diseases
  Schizophrenia (H01649)

Functional classification
  KEGG Orthology (KO) > Brite Hierarchies > Protein families: genetic information processing > Spliceosome
  Spliceosome > Other splicing related proteins > Spliceosome associated proteins (SAPs) > RNA binding proteins (RBPs)

Genes in model organisms
  Homo sapiens (human): RBM12, RBM12B
  Mus musculus (house mouse): Rbm12b1, Rbm12, Rbm12b2
  Drosophila melanogaster (fruit fly): CG7879
  Caenorhabditis elegans (nematode): rbm-12
  Rattus norvegicus (rat): 120102832, Rbm12b, Rbm12
  Danio rerio (zebrafish): rbm12bb, rbm12

References
  Stover C et al. cDNA cloning, chromosome assignment, and genomic structure of a human gene encoding a novel member of the RBM family. Cytogenet Cell Genet 92:225-30 (2001) doi:10.1159/000056908
